Possible Homo sapiens genes, matched automatically to the figure's text: LPA, HBEGF, EGFR, LYN

Caption: Ligation of LPA to its G-protein-coupled receptors (LPA-R) LPA1–3 induces phosphorylation of EGFR through PKCδ, Lyn kinase, MMP, and proHB-EGF pathway. LPA-induced IL-8 secretion is partly dependent on transactivation of EGFR. JNK, c-Jun NH2-terminal kinase.
Paper: Regulation of Lysophosphatidic Acid-induced Epidermal Growth Factor Receptor Transactivation and Interleukin-8 Secretion in Human Bronchial Epithelial Cells by Protein Kinase Cδ, Lyn Kinase, and Matrix Metalloproteinases. Yutong Zhao, et al. J Biol Chem. ;281(28):19501-19511. PMC2760938, F13
Pathway figure: Regulation of Lysophosphatidic Acid-induced Epidermal Growth Factor Receptor Transactivation and Interleukin-8 Secretion in Human Bronchial Epithelial Cells by Protein Kinase CD, Lyn Kinase, and Matrix Metalloproteinases
